One subsystem of iSF_1195, a genome-scale metabolic model of Shigella flexneri 2a str. 301: 1 reaction and 1 gene.

reaction | equation | compartment | EC | gene rule | PMID
Deoxyadenylate kinase | ATP + DAMP ⇌ ADP + DADP | cytosol | 2.7.4.11, 2.7.4.13, 2.7.4.3 | adk | -

Subsystem: purine metabolism